Pathway figure: Resistance Mutations to BTK Inhibitors Originate From the NFKB but Not From the PI3K-RAS-MAPK Arm of the B Cell Receptor Signaling Pathway
Paper: Resistance Mutations to BTK Inhibitors Originate From the NF-κB but Not From the PI3K-RAS-MAPK Arm of the B Cell Receptor Signaling Pathway. C. I. Edvard Smith, et al. Front Immunol. 2021;12:689472. PMC8222783, F4
Possible Homo sapiens genes, matched automatically to the figure's text: SYK, BCL10, FYN, BLK, VPREB1, CD79B, CD79A, LYN, CARD11, MALT1, BLNK, PLCG2, MYD88, IRAK4, BTK, TRAF6, ITPKB, CD19, NRAS, KRAS, BRAF, GNB1, MTOR

Caption: The B cell receptor (BCR) signaling pathway and the corresponding germline mutations found in man, or only generated in mice (molecules marked with ). Proteins marked as represent Loss-of-Function (LoF) mutations with defects limited to B cells, whereas the LoF mutations marked as cause defects not limited to B cells. The corresponding filled symbols mark Gain-of-Function (GoF). CARD11 and SYK, which are the only proteins affected by either GoF or LoF, appear as two molecules. LoF mutations in the NF-κB pathway cause B cell defects, whereas those affecting AP-1 signaling result in GoF RASopathies marked as . The single LoF mutation in the NFAT pathway affects the ITPKB gene causing severe combined immunodeficiency (SCID), primarily influencing development of the T cell lineage.
